Type: synthetic organic, approved drug

Targets:
- μ receptor [Oprm1] (agonist, full agonist; pKi 9.1; rat; PMID 2843777)
- μ receptor [OPRM1] (agonist, full agonist, selective; pKi 9.9; human; PMID 21215785)

Ligand: sufentanil